Ortholog: translation initiation factor eIF-2B subunit epsilon
KEGG ortholog K03240
Symbol: EIF2B5

Pathways
* Integrated stress response (ISR) signaling pathway (map04156)
* Herpes simplex virus 1 infection (map05168)

Diseases
* Leukoencephalopathy with vanishing white matter (H00869)

Functional classification
* KEGG Orthology (KO) > Brite Hierarchies > Protein families: genetic information processing > Translation factors
* Translation factors > Eukaryotic type > Initiation factors > eIF-2B

Genes in model organisms
* Homo sapiens (human): EIF2B5
* Mus musculus (house mouse): Eif2b5
* Drosophila melanogaster (fruit fly): eIF2Bepsilon
* Caenorhabditis elegans (nematode): eif-2Bepsilon
* Saccharomyces cerevisiae (budding yeast): GCD6
* Arabidopsis thaliana (thale cress): AT2G34970, AT3G02270, AT4G18300
* Rattus norvegicus (rat): Eif2b5
* Danio rerio (zebrafish): eif2b5
* Schizosaccharomyces pombe (fission yeast): tif225
* Oryza sativa japonica (Japanese rice): 4331104

Cross-references
* COG: COG1208
* GO: 0003743

References
* Pavitt GD et al. eIF2 independently binds two distinct eIF2B subcomplexes that catalyze and regulate guanine-nucleotide exchange. Genes Dev 12:514-26 (1998) PMID:9472020
* Asuru AI et al. Cloning and characterization of cDNAs encoding the epsilon-subunit of eukaryotic initiation factor-2B from rabbit and human. Biochim Biophys Acta 1307:309-17 (1996) PMID:8688466
